Organism: Bacillus cereus (strain AH820)

Sub-pathway: 1,4-dihydroxy-2-naphthoate from chorismate
Step 5 of 7: 2-succinylbenzoate--CoA ligase, gene menE (BCAH820_4965), UniProt B7JDD6, EC 6.2.1.26
  2-succinylbenzoate + ATP + CoA = 2-succinylbenzoyl-CoA + AMP + diphosphate [RHEA:17009]
  Evidence for the pathway: by sequence model

Pathway: 1,4-dihydroxy-2-naphthoate biosynthesis (quinol/quinone metabolism) in Bacillus cereus (strain AH820).
